SynGO synapse annotation of Adra2a
GO-CAM causal activity model. Organism: Rattus norvegicus.
Rationale: Pre-embedding immuno-peroxidase labelling for electron microscopy indicates the presence of Alpha2A Adrenergic receptor (Alpha2A-AR) immunoreactivity in some dendrites and spines in the hippocampus (Fig. 3, 4, 6, 8, 9). Immunoreactive postsynapses were "exclusively asymmetric contacts". Alpha2A-AR immunoreactivity was often intense at the postsynaptic density and perisynaptic region (figure legend Fig. 3). Preabsorption of the antibody with the peptide completely abolishes immunostaining (Fig. 1C).. Experimental description: Fourteen adult male Sprague-Dawley rats (250-300 g;Hilltop Labs, Scottdale, PA) were used in the study.
Gene products: Adra2a

Annotated activities:
1. activity of Adra2a [electron microscopy, immunodetection assay, pharmacological assay: PMID 9596526]
   occurs in: postsynaptic membrane (part of glutamatergic synapse (part of hippocampal formation)) [PMID 9596526]